Relations of Homo sapiens RPS24P9 in Comparative Toxicogenomics Database, through Pathway Commons

RPS24P9 is affected by dioxygen [PMID 24236059].